IMPA1: innate immunity interactions
Curated in InnateDB. Organism: Homo sapiens.

IMPA1 interacts with ELAVL1 (physical association; IMPA1 rna). anti bait coimmunoprecipitation, epithelial cell, cervical cancer cell line, PMID 19322201